Category: Exosomes (part 3 of 3)
Organism: Homo sapiens
Source: Vesiclepedia, vesicle

Members (10278):
PTH1R, PTK2, PTK2B, PTK6, PTK7, PTMA, PTMS, PTN, PTOV1, PTP4A1, PTP4A2, PTPA, PTPDC1, PTPN1, PTPN11, PTPN12, PTPN13, PTPN14, PTPN18, PTPN2, PTPN21, PTPN22, PTPN23, PTPN5, PTPN6, PTPN7, PTPN9, PTPRA, PTPRC, PTPRCAP, PTPRD, PTPRE, PTPRF, PTPRG, PTPRJ, PTPRK, PTPRM, PTPRO, PTPRS, PTPRT, PTPRU, PTPRZ1, PTRH1, PTRH2, PTRHD1, PTTG1, PTTG1IP, PTTG2, PTX3, PUDP
PUF60, PUM1, PUM2, PUM3, PURA, PURB, PUS1, PUS3, PUS7L, PUSL1, PVALB, PVR, PVRIG, PWP1, PWP2, PWWP3B, PXDC1, PXDN, PXDNL, PXK, PXMP2, PXN, PYCARD, PYCR1, PYCR2, PYCR3, PYGB, PYGL, PYGM, PYGO1, PYHIN1, PYROXD1, PZP, QARS1, QDPR, QNG1, QPCT, QPCTL, QPRT, QRICH1, QRSL1, QSER1, QSOX1, QSOX2, QTRT1, R3HCC1, R3HDM1, RAB10, RAB11A, RAB11B
RAB11FIP1, RAB11FIP2, RAB11FIP4, RAB11FIP5, RAB12, RAB13, RAB14, RAB15, RAB17, RAB18, RAB19, RAB1A, RAB1B, RAB20, RAB21, RAB22A, RAB23, RAB24, RAB25, RAB27A, RAB27B, RAB29, RAB2A, RAB2B, RAB30, RAB31, RAB32, RAB33A, RAB33B, RAB34, RAB35, RAB37, RAB38, RAB39A, RAB39B, RAB3A, RAB3B, RAB3C, RAB3D, RAB3GAP1, RAB3GAP2, RAB3IP, RAB40C, RAB43, RAB4A, RAB4B, RAB5A, RAB5B, RAB5C, RAB6A
RAB6B, RAB6C, RAB6D, RAB7A, RAB7B, RAB8A, RAB8B, RAB9A, RAB9B, RABEP1, RABGAP1, RABGAP1L, RABGGTA, RABGGTB, RABL3, RABL6, RAC1, RAC2, RAC3, RACGAP1, RACK1, RAD18, RAD21, RAD21L1, RAD23A, RAD23B, RAD50, RAD51, RAD51AP2, RAD52, RAD54B, RAD54L2, RAE1, RAET1E, RAF1, RAG1, RAI1, RAI14, RALA, RALB, RALBP1, RALGAPA1, RALGAPA2, RALGAPB, RALGDS, RALGPS1, RALY, RALYL, RAMP2, RAMP3
RAN, RANBP1, RANBP10, RANBP2, RANBP3, RANBP6, RANBP9, RANGAP1, RAP1A, RAP1B, RAP1BL, RAP1GAP, RAP1GAP2, RAP1GDS1, RAP2A, RAP2B, RAP2C, RAPGEF1, RAPGEF2, RAPGEF3, RAPGEF4, RAPGEF5, RAPGEF6, RAPGEFL1, RAPH1, RARB, RARRES1, RARRES2, RARS1, RASA1, RASA2, RASA3, RASA4, RASAL1, RASAL2, RASAL3, RASEF, RASGEF1A, RASGRF1, RASGRF2, RASGRP1, RASGRP2, RASGRP3, RASIP1, RASL10A, RASL11A, RASL12, RASSF2, RASSF4, RASSF5
RASSF9, RB1, RB1CC1, RBBP4, RBBP6, RBBP7, RBBP8, RBBP9, RBL1, RBL2, RBM10, RBM12, RBM14, RBM15, RBM15B, RBM17, RBM19, RBM20, RBM22, RBM23, RBM25, RBM26, RBM27, RBM28, RBM3, RBM34, RBM38, RBM39, RBM4, RBM42, RBM43, RBM44, RBM47, RBM4B, RBM5, RBM6, RBM8A, RBMS1, RBMS3, RBMX, RBMXL1, RBMXL2, RBMXL3, RBMY1A1, RBP1, RBP3, RBP4, RBP5, RBPJL, RBSN
RBX1, RC3H1, RC3H2, RCC1, RCC2, RCL1, RCN1, RCN2, RCOR1, RCOR2, RCSD1, RDH11, RDH12, RDH13, RDH14, RDH5, RDM1, RDX, REC8, RECK, RECQL, RECQL4, REEP3, REEP5, REEP6, REG1A, REG4, REL, RELA, RELCH, RELL1, RELL2, RELN, RELT, REM2, REN, RENBP, REPIN1, REPS1, REPS2, RER1, RERE, RERG, RESF1, REST, RET, RETN, RETSAT, REV3L, REXO1
REXO2, REXO4, RFC1, RFC2, RFC3, RFC4, RFC5, RFFL, RFNG, RFPL2, RFTN1, RFX1, RFX2, RFX6, RFX7, RFX8, RGL2, RGMB, RGN, RGPD1, RGPD2, RGPD6, RGPD8, RGS1, RGS10, RGS14, RGS17, RGS19, RGS20, RGS21, RGS22, RGS3, RGS4, RGS6, RGS7, RGS8, RHBDF1, RHBDF2, RHCE, RHCG, RHEB, RHOA, RHOB, RHOBTB1, RHOBTB3, RHOC, RHOD, RHOF, RHOG, RHOH
RHOJ, RHOQ, RHOU, RHOXF2, RHPN1, RHPN2, RIC3, RIC8A, RIC8B, RICTOR, RIDA, RIF1, RIGI, RILPL2, RIMBP2, RIMBP3, RIMBP3B, RIMKLA, RIMOC1, RIMS2, RIMS3, RIMS4, RIN1, RIN2, RIN3, RIOK1, RIOK3, RIPK1, RIPK3, RIPK4, RIPOR1, RIPOR2, RIPPLY3, RIT1, RMC1, RMDN1, RMDN2, RMND1, RMND5A, RMND5B, RNASE1, RNASE11, RNASE2, RNASE3, RNASE4, RNASE7, RNASEH2A, RNASEL, RNASET2, RND3
RNF10, RNF11, RNF113B, RNF114, RNF115, RNF123, RNF13, RNF135, RNF145, RNF146, RNF149, RNF167, RNF169, RNF17, RNF181, RNF19A, RNF20, RNF207, RNF208, RNF213, RNF214, RNF216, RNF217, RNF223, RNF25, RNF31, RNF34, RNF39, RNF40, RNF43, RNF44, RNF8, RNFT1, RNFT2, RNGTT, RNH1, RNMT, RNPEP, RNPS1, RO60, ROBO1, ROBO2, ROBO3, ROBO4, ROCK1, ROCK2, ROGDI, ROMO1, ROPN1L, ROR1
ROR2, RORA, ROS1, RP1, RP2, RPA1, RPA2, RPA3, RPAP1, RPAP2, RPE, RPF2, RPGR, RPGRIP1L, RPH3AL, RPIA, RPL10, RPL10A, RPL10L, RPL11, RPL12, RPL13, RPL13A, RPL14, RPL15, RPL17, RPL18, RPL18A, RPL19, RPL21, RPL22, RPL22L1, RPL23, RPL23A, RPL24, RPL26, RPL26L1, RPL27, RPL27A, RPL28, RPL29, RPL3, RPL30, RPL31, RPL32, RPL34, RPL35, RPL35A, RPL36, RPL36A
RPL36AL, RPL37, RPL37A, RPL38, RPL3L, RPL4, RPL5, RPL6, RPL7, RPL7A, RPL8, RPL9P8, RPLP0, RPLP0P6, RPLP1, RPLP2, RPN1, RPN2, RPP30, RPP40, RPRD1B, RPRD2, RPS10, RPS11, RPS12, RPS13, RPS14, RPS15, RPS15A, RPS16, RPS17, RPS18, RPS19, RPS2, RPS20, RPS21, RPS23, RPS24, RPS25, RPS26, RPS27, RPS27A, RPS27L, RPS28, RPS29, RPS3, RPS3A, RPS4X, RPS4Y1, RPS4Y2
RPS5, RPS6, RPS6KA1, RPS6KA2, RPS6KA3, RPS6KA4, RPS6KA5, RPS6KA6, RPS6KB1, RPS7, RPS8, RPS9, RPSA, RPSA2, RPTOR, RRAD, RRAGA, RRAGB, RRAGC, RRAGD, RRAS, RRAS2, RRBP1, RREB1, RRM1, RRM2, RRP12, RRP1B, RRP7A, RRP9, RRS1, RSAD2, RSBN1L, RSF1, RSL1D1, RSPO1, RSPO2, RSPO3, RSPRY1, RSRC2, RSRP1, RSU1, RTCA, RTCB, RTEL1, RTKN, RTL1, RTL9, RTN1, RTN2
RTN3, RTN4, RTN4R, RTN4RL1, RTN4RL2, RTRAF, RTTN, RUBCN, RUFY1, RUFY2, RUFY3, RUNDC1, RUNDC3B, RUNX1T1, RUNX2, RUNX3, RUSC1, RUSC2, RUVBL1, RUVBL2, RWDD2B, RXFP1, RXFP4, RXYLT1, RYBP, RYK, RYR1, RYR2, RYR3, S100A1, S100A10, S100A11, S100A12, S100A13, S100A14, S100A16, S100A2, S100A4, S100A6, S100A7, S100A7A, S100A8, S100A9, S100P, S100PBP, S1PR2, S1PR4, SAA1, SAA2, SAA4
SACM1L, SACS, SAE1, SAFB, SAFB2, SAG, SAGE1, SALL1, SALL2, SALL3, SALL4, SAMD4B, SAMD8, SAMD9, SAMD9L, SAMHD1, SAMM50, SANBR, SAP18, SAP30L, SAR1A, SAR1B, SARDH, SARG, SARM1, SARS1, SART1, SART3, SASH1, SASH3, SASS6, SAT1, SAT2, SATB1, SAXO4, SAXO5, SBDS, SBF1, SBF2, SBK1, SBK2, SBNO1, SBSN, SCAF1, SCAF4, SCAF8, SCAMP1, SCAMP2, SCAMP3, SCAMP4
SCAND3, SCAP, SCAPER, SCARA3, SCARB1, SCARB2, SCARF2, SCCPDH, SCEL, SCFD1, SCGB1A1, SCGB1D2, SCGB2A1, SCGB2A2, SCGB3A1, SCIMP, SCIN, SCLY, SCML1, SCN10A, SCN11A, SCN1A, SCN1B, SCN2A, SCN3A, SCN5A, SCNN1A, SCNN1B, SCNN1G, SCOC, SCP2, SCPEP1, SCRIB, SCRN1, SCRN2, SCRN3, SCRT1, SCUBE1, SCUBE2, SCUBE3, SCX, SCYL1, SCYL2, SDC1, SDC2, SDC4, SDCBP, SDCBP2, SDCCAG8, SDF2
SDF2L1, SDF4, SDHA, SDK1, SDK2, SDR16C5, SDR9C7, SDSL, SEC11A, SEC13, SEC14L1, SEC14L2, SEC14L4, SEC16A, SEC22B, SEC22C, SEC23A, SEC23B, SEC23IP, SEC24A, SEC24B, SEC24C, SEC24D, SEC31A, SEC31B, SEC61A1, SEC61B, SEC62, SECISBP2, SECTM1, SEH1L, SEL1L, SEL1L3, SELENBP1, SELENOF, SELENOP, SELL, SELP, SELPLG, SEMA3A, SEMA3C, SEMA3F, SEMA3G, SEMA4A, SEMA4C, SEMA4D, SEMA4F, SEMA4G, SEMA5A, SEMA6C
SEMA6D, SEMA7A, SEMG1, SEMG2, SENP2, SENP6, SEPHS1, SEPHS2, SEPSECS, SEPTIN1, SEPTIN10, SEPTIN11, SEPTIN14, SEPTIN2, SEPTIN5, SEPTIN6, SEPTIN7, SEPTIN8, SEPTIN9, SERAC1, SERBP1, SERINC1, SERINC2, SERINC3, SERINC4, SERINC5, SERPINA1, SERPINA10, SERPINA12, SERPINA3, SERPINA4, SERPINA5, SERPINA6, SERPINA7, SERPINA9, SERPINB1, SERPINB10, SERPINB11, SERPINB12, SERPINB13, SERPINB2, SERPINB3, SERPINB4, SERPINB5, SERPINB6, SERPINB7, SERPINB8, SERPINB9, SERPINC1, SERPIND1
SERPINE1, SERPINE2, SERPINF1, SERPINF2, SERPING1, SERPINH1, SERPINI1, SERTAD2, SESTD1, SET, SETD1A, SETD1B, SETD2, SETD3, SETD4, SETD5, SETD6, SETD7, SETDB2, SETSIP, SETX, SEZ6, SEZ6L, SF1, SF3A1, SF3A2, SF3A3, SF3B1, SF3B2, SF3B3, SF3B4, SF3B5, SF3B6, SFI1, SFMBT2, SFN, SFPQ, SFRP1, SFRP2, SFRP4, SFRP5, SFSWAP, SFT2D2, SFTPA1, SFTPA2, SFTPB, SFTPC, SFTPD, SFXN1, SFXN3
SFXN4, SGCB, SGCD, SGF29, SGK3, SGMS2, SGO2, SGPL1, SGSH, SGSM1, SGSM3, SGTA, SGTB, SH2B1, SH2B3, SH2D1A, SH2D3A, SH2D3C, SH2D4A, SH3BGRL, SH3BGRL2, SH3BGRL3, SH3BP1, SH3BP2, SH3BP4, SH3D19, SH3GL1, SH3GL2, SH3GLB1, SH3GLB2, SH3KBP1, SH3PXD2A, SH3PXD2B, SH3RF1, SH3RF3, SH3TC1, SH3TC2, SH3YL1, SHANK1, SHANK2, SHANK3, SHB, SHBG, SHC1, SHC2, SHC3, SHCBP1, SHCBP1L, SHF, SHH
SHISA2, SHISA4, SHISA5, SHISA7, SHKBP1, SHLD2, SHMT1, SHMT2, SHOC2, SHOX, SHOX2, SHPK, SHPRH, SHROOM1, SHROOM2, SHROOM3, SHROOM4, SHTN1, SI, SIAE, SIAH2, SIGIRR, SIGLEC1, SIGLEC10, SIGLEC11, SIGLEC15, SIGLEC5, SIGLEC7, SIGLEC9, SIGMAR1, SIK2, SIK3, SIL1, SIM2, SIN3A, SIN3B, SIPA1, SIPA1L1, SIPA1L2, SIPA1L3, SIRPA, SIRPB1, SIRT1, SIRT2, SIRT3, SIRT6, SIT1, SIVA1, SIX3, SIX5
SKAP1, SKAP2, SKI, SKIC2, SKIC3, SKIC8, SKP1, SKP2, SLAIN1, SLAIN2, SLAMF1, SLAMF6, SLAMF7, SLAMF8, SLC10A1, SLC11A1, SLC11A2, SLC12A1, SLC12A2, SLC12A3, SLC12A4, SLC12A5, SLC12A6, SLC12A7, SLC12A8, SLC12A9, SLC13A1, SLC13A2, SLC13A3, SLC13A4, SLC14A2, SLC15A1, SLC15A2, SLC15A3, SLC15A4, SLC16A1, SLC16A10, SLC16A2, SLC16A3, SLC16A4, SLC16A6, SLC16A7, SLC16A8, SLC16A9, SLC17A1, SLC17A3, SLC17A4, SLC17A5, SLC17A6, SLC17A7
SLC17A8, SLC19A1, SLC19A3, SLC19A4P, SLC1A1, SLC1A2, SLC1A3, SLC1A4, SLC1A5, SLC1A6, SLC1A7, SLC20A1, SLC20A2, SLC22A10, SLC22A11, SLC22A12, SLC22A13, SLC22A14, SLC22A16, SLC22A17, SLC22A2, SLC22A23, SLC22A4, SLC22A5, SLC22A6, SLC22A7, SLC22A8, SLC22A9, SLC23A1, SLC23A2, SLC23A3, SLC24A1, SLC24A2, SLC24A3, SLC24A5, SLC25A1, SLC25A10, SLC25A11, SLC25A12, SLC25A13, SLC25A14, SLC25A15, SLC25A16, SLC25A18, SLC25A2, SLC25A22, SLC25A24, SLC25A25, SLC25A26, SLC25A28
SLC25A29, SLC25A3, SLC25A31, SLC25A34, SLC25A35, SLC25A36, SLC25A4, SLC25A40, SLC25A45, SLC25A5, SLC25A6, SLC26A11, SLC26A2, SLC26A3, SLC26A4, SLC26A6, SLC26A9, SLC27A1, SLC27A2, SLC27A3, SLC28A1, SLC28A3, SLC29A1, SLC29A2, SLC29A3, SLC29A4, SLC2A1, SLC2A11, SLC2A12, SLC2A13, SLC2A14, SLC2A2, SLC2A3, SLC2A4, SLC2A5, SLC2A6, SLC2A8, SLC2A9, SLC30A1, SLC30A10, SLC30A5, SLC30A7, SLC31A1, SLC33A1, SLC34A1, SLC34A2, SLC34A3, SLC35A1, SLC35A2, SLC35B2
SLC35D1, SLC35E1, SLC35E4, SLC35F1, SLC35F2, SLC35F6, SLC36A1, SLC36A2, SLC37A1, SLC37A2, SLC38A1, SLC38A10, SLC38A2, SLC38A3, SLC38A5, SLC38A6, SLC38A8, SLC39A1, SLC39A10, SLC39A14, SLC39A2, SLC39A4, SLC39A5, SLC39A6, SLC39A7, SLC39A9, SLC3A1, SLC3A2, SLC40A1, SLC41A3, SLC43A1, SLC43A2, SLC43A3, SLC44A1, SLC44A2, SLC44A3, SLC44A4, SLC45A2, SLC45A3, SLC46A1, SLC46A2, SLC46A3, SLC47A1, SLC47A2, SLC49A4, SLC4A1, SLC4A10, SLC4A11, SLC4A1AP, SLC4A2
SLC4A3, SLC4A4, SLC4A7, SLC4A8, SLC52A2, SLC52A3, SLC5A1, SLC5A10, SLC5A11, SLC5A12, SLC5A2, SLC5A3, SLC5A4, SLC5A5, SLC5A6, SLC5A8, SLC5A9, SLC66A2, SLC67A1, SLC6A11, SLC6A12, SLC6A13, SLC6A14, SLC6A16, SLC6A19, SLC6A3, SLC6A5, SLC6A6, SLC6A8, SLC6A9, SLC7A1, SLC7A10, SLC7A11, SLC7A13, SLC7A2, SLC7A5, SLC7A6, SLC7A7, SLC7A8, SLC7A9, SLC8A1, SLC9A1, SLC9A3, SLC9A6, SLC9C2, SLCO1B3, SLCO2A1, SLCO2B1, SLCO4A1, SLCO4C1
SLCO5A1, SLF1, SLFN11, SLFN12, SLFN14, SLFN5, SLIT1, SLIT2, SLIT3, SLITRK1, SLITRK6, SLK, SLPI, SLTM, SLURP1, SMAD1, SMAD2, SMAD3, SMAD5, SMAD6, SMAD9, SMAP1, SMAP2, SMARCA1, SMARCA2, SMARCA4, SMARCA5, SMARCAD1, SMARCAL1, SMARCB1, SMARCC1, SMARCC2, SMARCD1, SMARCD2, SMARCD3, SMARCE1, SMC1A, SMC1B, SMC2, SMC3, SMC4, SMC5, SMC6, SMCHD1, SMG1, SMG8, SMIM24, SMIM5, SMN1, SMO
SMOC1, SMPD1, SMPD3, SMPD4, SMPDL3A, SMPDL3B, SMR3B, SMS, SMTN, SMU1, SMUG1, SMURF1, SMURF2, SMYD3, SNAP23, SNAP25, SNAP29, SNAP47, SNAP91, SNAPC1, SNAPC3, SNAPC4, SNAPIN, SNCAIP, SNCG, SND1, SNED1, SNF8, SNHG28, SNRNP200, SNRNP27, SNRNP40, SNRNP70, SNRPA, SNRPA1, SNRPB, SNRPB2, SNRPC, SNRPD1, SNRPD2, SNRPD3, SNRPE, SNRPF, SNRPG, SNRPN, SNTB1, SNTB2, SNTG2, SNTN, SNU13
SNURF, SNW1, SNX1, SNX12, SNX13, SNX14, SNX17, SNX18, SNX2, SNX25, SNX27, SNX3, SNX33, SNX4, SNX5, SNX6, SNX8, SNX9, SOAT1, SOBP, SOCS2, SOCS4, SOD1, SOD2, SOD3, SOHLH1, SON, SORBS1, SORBS2, SORBS3, SORCS1, SORCS2, SORD, SORL1, SORT1, SOS2, SOST, SOWAHC, SOX1, SOX10, SOX11, SOX13, SOX2, SOX3, SOX4, SOX5, SOX6, SP1, SP100, SP110
SP140, SP3, SP5, SP9, SPACA1, SPACA4, SPACDR, SPAG1, SPAG17, SPAG5, SPAG6, SPAG7, SPAG9, SPAM1, SPANXD, SPARC, SPARCL1, SPART, SPAST, SPATA12, SPATA13, SPATA18, SPATA19, SPATA2, SPATA22, SPATA2L, SPATA31D1, SPATA31G1, SPATA31H1, SPATA7, SPATA9, SPATS2, SPATS2L, SPC24, SPC25, SPCS2, SPCS3, SPECC1, SPEF2, SPEG, SPEN, SPG11, SPG21, SPG7, SPHK2, SPHKAP, SPI1, SPIDR, SPINK1, SPINK5
SPINT1, SPINT2, SPIRE2, SPMIP4, SPN, SPNS1, SPO11, SPOCD1, SPOCK1, SPOCK2, SPOCK3, SPON1, SPON2, SPOUT1, SPP1, SPP2, SPPL2A, SPPL2C, SPR, SPRN, SPRR1A, SPRR2A, SPRR3, SPRY1, SPRY4, SPRYD3, SPRYD7, SPSB2, SPTA1, SPTAN1, SPTB, SPTBN1, SPTBN2, SPTBN4, SPTBN5, SPTLC1, SPTLC2, SPTLC3, SQOR, SQSTM1, SRA1, SRBD1, SRC, SRCAP, SRCIN1, SREBF1, SREK1, SREK1IP1, SRF, SRFBP1
SRGAP1, SRGAP2, SRGAP2C, SRGAP3, SRGN, SRI, SRL, SRM, SRMS, SRP14, SRP19, SRP54, SRP68, SRP72, SRP9, SRPK1, SRPK2, SRPK3, SRPRA, SRPRB, SRPX, SRPX2, SRR, SRRM1, SRRM2, SRRM3, SRRT, SRSF1, SRSF10, SRSF11, SRSF12, SRSF2, SRSF3, SRSF4, SRSF5, SRSF6, SRSF7, SRSF8, SRSF9, SRXN1, SSB, SSBP1, SSBP2, SSBP3, SSBP4, SSC5D, SSH1, SSH3, SSPOP, SSR1
SSR3, SSR4, SSRP1, SST, SSTR1, SSX2, ST13, ST14, ST18, ST3GAL1, ST3GAL2, ST3GAL4, ST3GAL6, ST6GAL1, ST6GAL2, ST6GALNAC2, ST6GALNAC6, ST8SIA1, ST8SIA4, STAB1, STAB2, STAC, STAG1, STAG2, STAM, STAM2, STAMBP, STAP1, STAP2, STARD10, STARD13, STARD3, STARD3NL, STARD8, STARD9, STAT1, STAT2, STAT3, STAT5A, STAT5B, STAT6, STATH, STAU1, STAU2, STC1, STC2, STEAP2, STEAP3, STEAP4, STIM1
STIM2, STIP1, STK10, STK11, STK11IP, STK17A, STK17B, STK24, STK25, STK26, STK3, STK32C, STK35, STK36, STK38, STK38L, STK39, STK4, STMN1, STN1, STOM, STOML2, STOML3, STON1, STON2, STRA6, STRADA, STRADB, STRAP, STRBP, STRIP1, STRN, STRN3, STRN4, STT3A, STT3B, STUB1, STUM, STX10, STX11, STX12, STX16, STX1B, STX2, STX3, STX4, STX6, STX7, STX8, STXBP1
STXBP2, STXBP3, STXBP4, STXBP5, STXBP5L, STXBP6, STYK1, STYXL2, SUB1, SUCLA2, SUCLG1, SUCLG2, SUCNR1, SUGP2, SUGT1, SULF1, SULF2, SULT1A1, SULT1A2, SULT1A4, SULT1C2, SULT1C3, SULT1E1, SULT2B1, SULT6B1, SUMF2, SUMO1, SUMO2, SUMO3, SUMO4, SUN1, SUN2, SUOX, SUPT16H, SUPT20H, SUPT4H1, SUPT5H, SUPT6H, SUPV3L1, SURF4, SUSD1, SUSD2, SUSD3, SUSD5, SUV39H1, SUV39H2, SUZ12, SV2B, SVEP1, SVIL
SVIP, SWAP70, SWT1, SYAP1, SYCE1L, SYCP1, SYCP2, SYCP2L, SYDE1, SYK, SYMPK, SYN1, SYN3, SYNC, SYNCRIP, SYNE1, SYNE2, SYNE3, SYNGAP1, SYNGR2, SYNGR3, SYNJ1, SYNJ2, SYNM, SYNPO, SYNPO2, SYNRG, SYP, SYPL1, SYPL2, SYT1, SYT10, SYT13, SYT15, SYT3, SYT7, SYT8, SYT9, SYTL1, SYTL2, SYTL3, SYTL4, SYTL5, SZT2, TAAR2, TAB1, TAB3, TACC1, TACC2, TACO1
TACSTD2, TADA2A, TADA3, TAF13, TAF15, TAF1C, TAF1L, TAF2, TAF3, TAF4, TAF4B, TAF6L, TAF7L, TAF9, TAGLN, TAGLN2, TAGLN3, TALDO1, TAMALIN, TANC1, TANC2, TANGO2, TANGO6, TAOK1, TAOK2, TAOK3, TAP1, TAP2, TAPBP, TARBP1, TARBP2, TARDBP, TARS1, TARS3, TAS2R39, TAS2R43, TAS2R60, TASOR, TASOR2, TAT, TATDN1, TAX1BP1, TAX1BP3, TBC1D1, TBC1D10A, TBC1D10B, TBC1D10C, TBC1D15, TBC1D17, TBC1D2
TBC1D21, TBC1D22A, TBC1D23, TBC1D24, TBC1D29P, TBC1D2B, TBC1D31, TBC1D4, TBC1D5, TBC1D8, TBC1D8B, TBC1D9, TBC1D9B, TBCA, TBCB, TBCC, TBCD, TBCE, TBCK, TBK1, TBL1X, TBL1XR1, TBL1Y, TBL2, TBL3, TBPL1, TBRG4, TBX1, TBX20, TBX3, TBXAS1, TC2N, TCAF1, TCAF2, TCEA1, TCEA2, TCEA3, TCEAL1, TCEAL2, TCEAL3, TCERG1, TCF20, TCF3, TCF4, TCF7, TCFL5, TCHH, TCHP, TCIRG1, TCL1A
TCL1B, TCN1, TCN2, TCOF1, TCP1, TCP10L, TCP11, TCP11L1, TCP11L2, TCTA, TCTE1, TDP2, TDRD1, TDRD3, TDRD5, TDRD6, TDRD7, TDRD9, TECPR1, TECPR2, TECR, TECTA, TEKT3, TEKT5, TEKTL1, TELO2, TENM1, TENM2, TENM3, TENM4, TENT4B, TEP1, TERF1, TES, TESC, TESK1, TESMIN, TET1, TET2, TEX10, TEX14, TEX15, TEX2, TEX9, TF, TFAP2C, TFAP4, TFCP2, TFEB, TFEC
TFF1, TFF2, TFG, TFPI, TFR2, TFRC, TG, TGFB1, TGFB1I1, TGFB2, TGFBI, TGFBR1, TGFBR2, TGFBR3, TGFBRAP1, TGIF1, TGM1, TGM2, TGM3, TGM4, TGM5, TGM6, TGOLN2, TGS1, THADA, THAP11, THAP2, THAP4, THAP9, THBD, THBS1, THBS2, THBS3, THBS4, THEM6, THEMIS, THEMIS2, THNSL1, THNSL2, THOC1, THOC2, THOC3, THOC5, THOC6, THOC7, THOP1, THRA, THRAP3, THRB, THSD1
THSD4, THSD7A, THSD7B, THTPA, THUMPD2, THY1, THYN1, TIA1, TIAL1, TIAM1, TIAM2, TICAM1, TICRR, TIE1, TIFA, TIGAR, TIGD2, TIGD4, TIGD5, TIGD7, TIMM13, TIMM44, TIMM50, TIMP1, TIMP2, TIMP3, TINAGL1, TIPRL, TJP1, TJP2, TJP3, TK1, TKFC, TKT, TKTL1, TKTL2, TLK1, TLK2, TLL1, TLL2, TLN1, TLN2, TLNRD1, TLR10, TLR2, TLR3, TLR4, TLR6, TLR7, TLR8
TLX2, TM4SF1, TM4SF4, TM4SF5, TM6SF1, TM6SF2, TM7SF3, TM9SF1, TM9SF2, TM9SF3, TM9SF4, TMA7, TMBIM1, TMBIM6, TMC2, TMC4, TMC5, TMC6, TMC7, TMC8, TMCC1, TMCO1, TMED1, TMED10, TMED2, TMED4, TMED5, TMED7, TMED9, TMEM100, TMEM102, TMEM104, TMEM106B, TMEM107, TMEM108, TMEM109, TMEM117, TMEM131, TMEM131L, TMEM132A, TMEM132C, TMEM132E, TMEM141, TMEM147, TMEM14B, TMEM14C, TMEM150C, TMEM151A, TMEM151B, TMEM154
TMEM156, TMEM158, TMEM161A, TMEM164, TMEM165, TMEM170A, TMEM170B, TMEM176A, TMEM176B, TMEM179B, TMEM181, TMEM184A, TMEM192, TMEM198, TMEM200A, TMEM200B, TMEM200C, TMEM201, TMEM205, TMEM209, TMEM214, TMEM215, TMEM229A, TMEM231, TMEM232, TMEM237, TMEM250, TMEM256, TMEM268, TMEM30A, TMEM30B, TMEM33, TMEM35A, TMEM37, TMEM38A, TMEM39A, TMEM40, TMEM42, TMEM43, TMEM44, TMEM47, TMEM50B, TMEM51, TMEM52B, TMEM54, TMEM59, TMEM62, TMEM63A, TMEM63B, TMEM64
TMEM67, TMEM74, TMEM79, TMEM87A, TMEM87B, TMEM89, TMEM8B, TMEM9, TMEM94, TMF1, TMIGD1, TMLHE, TMOD2, TMOD3, TMPO, TMPRSS11B, TMPRSS11D, TMPRSS11E, TMPRSS11F, TMPRSS13, TMPRSS2, TMPRSS3, TMPRSS4, TMPRSS6, TMPRSS9, TMSB10, TMSB4X, TMT1A, TMTC3, TMUB2, TMX1, TMX2, TMX3, TNC, TNF, TNFAIP2, TNFAIP3, TNFAIP6, TNFAIP8, TNFAIP8L2, TNFRSF10A, TNFRSF10B, TNFRSF10D, TNFRSF11B, TNFRSF12A, TNFRSF13C, TNFRSF18, TNFRSF19, TNFRSF1A, TNFRSF1B
TNFRSF21, TNFRSF4, TNFRSF6B, TNFRSF8, TNFRSF9, TNFSF10, TNFSF11, TNFSF12, TNFSF13, TNFSF13B, TNFSF18, TNIK, TNIP1, TNIP2, TNIP3, TNK1, TNK2, TNKS, TNKS1BP1, TNKS2, TNNC2, TNNI2, TNNI3, TNPO1, TNPO2, TNPO3, TNRC18, TNRC6A, TNRC6B, TNRC6C, TNS1, TNS2, TNS3, TNS4, TNXB, TOB2, TOE1, TOGARAM1, TOGARAM2, TOLLIP, TOM1, TOM1L1, TOM1L2, TOMM22, TOMM34, TOMM40, TOMM5, TOMM70, TOMT, TOP1
TOP2A, TOP2B, TOP3A, TOP3B, TOR1A, TOR1AIP1, TOR1AIP2, TOR1B, TOR2A, TOR3A, TOR4A, TP53, TP53BP1, TP53BP2, TP53I13, TP53I3, TP53RK, TP53TG3E, TP63, TPBG, TPCN1, TPCN2, TPD52, TPD52L1, TPD52L2, TPI1, TPM1, TPM2, TPM3, TPM4, TPMT, TPO, TPP1, TPP2, TPPP, TPPP2, TPPP3, TPR, TPRG1, TPRG1L, TPRN, TPSB2, TPST1, TPST2, TPT1, TPX2, TRA2A, TRA2B, TRABD, TRADD
TRAF1, TRAF2, TRAF3, TRAF3IP1, TRAF4, TRAF5, TRAF6, TRAIP, TRAK2, TRANK1, TRAP1, TRAPPC1, TRAPPC10, TRAPPC11, TRAPPC12, TRAPPC13, TRAPPC14, TRAPPC3, TRAPPC4, TRAPPC5, TRAPPC8, TRAPPC9, TRAT1, TRDN, TREH, TREM1, TREM2, TREML2, TREML4, TREX2, TRHDE, TRIB3, TRIL, TRIM10, TRIM15, TRIM16, TRIM16L, TRIM21, TRIM23, TRIM24, TRIM25, TRIM26, TRIM28, TRIM29, TRIM32, TRIM34, TRIM37, TRIM38, TRIM40, TRIM41
TRIM46, TRIM47, TRIM56, TRIM64, TRIM65, TRIM67, TRIM68, TRIM69, TRIM71, TRIM9, TRIO, TRIOBP, TRIP10, TRIP11, TRIP12, TRIP13, TRIP6, TRMO, TRMT10A, TRMT112, TRMT13, TRMT1L, TRMT2A, TRMT5, TRMT6, TRMT61A, TRMT61B, TRNP1, TRNT1, TRO, TROAP, TRPC1, TRPC5, TRPC6, TRPM1, TRPM3, TRPM4, TRPM5, TRPM6, TRPM7, TRPS1, TRPV2, TRPV4, TRPV5, TRPV6, TRRAP, TRUB1, TRUB2, TSBP1, TSC2
TSC22D1, TSEN34, TSFM, TSG101, TSGA10, TSGA13, TSHR, TSHZ1, TSHZ2, TSHZ3, TSKS, TSKU, TSN, TSNAX, TSNAXIP1, TSPAN1, TSPAN14, TSPAN15, TSPAN18, TSPAN3, TSPAN31, TSPAN32, TSPAN33, TSPAN4, TSPAN5, TSPAN6, TSPAN7, TSPAN8, TSPAN9, TSPO, TSPOAP1, TSPY1, TSPY10, TSPY3, TSPYL5, TSR1, TSSK3, TST, TSTD1, TTBK1, TTBK2, TTC1, TTC12, TTC16, TTC17, TTC21A, TTC21B, TTC22, TTC27, TTC28
TTC31, TTC38, TTC39A, TTC4, TTC7A, TTC7B, TTC8, TTC9B, TTI1, TTI2, TTK, TTLL10, TTLL11, TTLL12, TTLL3, TTLL6, TTLL7, TTN, TTPA, TTR, TTYH1, TTYH2, TTYH3, TUBA1A, TUBA1B, TUBA1C, TUBA3C, TUBA3D, TUBA3E, TUBA4A, TUBA4B, TUBA8, TUBAL3, TUBB, TUBB1, TUBB2A, TUBB2B, TUBB3, TUBB4A, TUBB4B, TUBB6, TUBB8, TUBD1, TUBE1, TUBG1, TUBG2, TUBGCP2, TUBGCP3, TUBGCP4, TUBGCP6
TUFM, TUFT1, TULP2, TULP4, TUT4, TUT7, TWF1, TWF2, TWIST1, TXLNA, TXLNB, TXN, TXNDC16, TXNDC17, TXNDC5, TXNDC8, TXNDC9, TXNIP, TXNL1, TXNRD1, TXNRD2, TXNRD3, TYK2, TYMP, TYMS, TYRO3, TYROBP, TYRP1, TYW1B, TYW3, TYW5, U2AF1, U2AF1L4, U2AF2, U2SURP, UACA, UAP1, UAP1L1, UBA1, UBA2, UBA3, UBA5, UBA52, UBA6, UBA7, UBAC1, UBAC2, UBAP1, UBAP2, UBAP2L
UBASH3A, UBASH3B, UBB, UBC, UBE2C, UBE2D1, UBE2D2, UBE2D3, UBE2D4, UBE2E2, UBE2E3, UBE2G1, UBE2G2, UBE2I, UBE2J1, UBE2K, UBE2L3, UBE2L6, UBE2M, UBE2N, UBE2NL, UBE2O, UBE2S, UBE2V1, UBE2V2, UBE2Z, UBE3A, UBE3B, UBE3C, UBE4A, UBE4B, UBL3, UBOX5, UBQLN1, UBQLN2, UBQLN4, UBQLNL, UBR1, UBR2, UBR3, UBR4, UBR5, UBR7, UBTD1, UBTD2, UBXN1, UBXN10, UBXN11, UBXN4, UBXN6
UCHL1, UCHL3, UCHL5, UCKL1, UCN3, UCP2, UCP3, UEVLD, UFC1, UFD1, UFL1, UFM1, UFSP1, UGCG, UGDH, UGGT1, UGGT2, UGP2, UGT1A3, UGT1A6, UGT1A8, UGT1A9, UGT2A3, UGT2B7, UGT3A1, UGT8, UHRF1, UHRF2, UIMC1, ULBP1, ULBP2, ULBP3, ULK1, ULK2, ULK3, UMOD, UMODL1, UMPS, UNC119B, UNC13A, UNC13B, UNC13C, UNC13D, UNC45A, UNC45B, UNC5A, UNC5B, UNC5C, UNC5D, UNC79
UNC80, UNC93A, UNC93B1, UNKL, UPB1, UPF1, UPF2, UPF3A, UPK1A, UPK1B, UPK2, UPK3A, UPK3B, UPK3BL1, UPP1, UPRT, UQCR10, UQCRB, UQCRC1, UQCRC2, UQCRFS1, URAD, URB1, URB2, URGCP, UROD, USE1, USH1C, USH2A, USO1, USP1, USP10, USP11, USP12, USP13, USP14, USP15, USP16, USP19, USP20, USP24, USP25, USP31, USP32, USP34, USP35, USP39, USP4, USP40, USP42
USP43, USP46, USP47, USP48, USP49, USP5, USP51, USP53, USP54, USP6, USP6NL, USP7, USP8, USP9X, USP9Y, USPL1, UTP14A, UTP14C, UTP18, UTP20, UTP25, UTP4, UTRN, UTS2, UTY, UVRAG, UXS1, UXT, VAC14, VAMP1, VAMP2, VAMP3, VAMP5, VAMP7, VAMP8, VANGL1, VAPA, VAPB, VARS1, VASN, VASP, VAT1, VAT1L, VAV1, VAV2, VAV3, VAX1, VBP1, VCAM1, VCAN
VCL, VCP, VCPIP1, VDAC1, VDAC2, VDAC3, VDR, VEGFA, VEGFB, VEGFC, VEPH1, VGF, VGLL4, VIL1, VIM, VIPR2, VIRMA, VIT, VKORC1, VKORC1L1, VLDLR, VMA22, VMO1, VN1R4, VN1R5, VNN1, VPS11, VPS13A, VPS13B, VPS13C, VPS13D, VPS16, VPS18, VPS25, VPS26A, VPS26B, VPS26C, VPS28, VPS29, VPS33A, VPS33B, VPS35, VPS35L, VPS36, VPS37A, VPS37B, VPS37C, VPS37D, VPS39, VPS41
VPS45, VPS4A, VPS4B, VPS50, VPS51, VPS52, VPS53, VPS8, VRK1, VSIG10, VSIG2, VSIG4, VSIG8, VSNL1, VSX2, VTA1, VTCN1, VTI1A, VTI1B, VTN, VWA1, VWA2, VWA3B, VWA5A, VWA5B1, VWA7, VWA8, VWDE, VWF, WAC, WAPL, WARS1, WAS, WASF1, WASF2, WASF3, WASHC1, WASHC2A, WASHC2C, WASHC4, WASHC5, WASL, WBP11, WBP2, WBP4, WDCP, WDFY1, WDFY3, WDFY4, WDHD1
WDR1, WDR11, WDR12, WDR18, WDR19, WDR20, WDR25, WDR26, WDR27, WDR3, WDR31, WDR33, WDR35, WDR36, WDR37, WDR4, WDR43, WDR44, WDR45, WDR46, WDR48, WDR5, WDR54, WDR59, WDR6, WDR62, WDR64, WDR7, WDR70, WDR72, WDR77, WDR81, WDR82, WDR87, WDR90, WDR91, WDSUB1, WDTC1, WFDC10A, WFDC2, WFDC3, WFDC8, WHAMM, WHRN, WIF1, WIPF1, WIPF2, WIPF3, WIZ, WNK1
WNK2, WNK3, WNT10B, WNT11, WNT5A, WNT5B, WRN, WRNIP1, WSCD1, WTIP, WWC1, WWC2, WWC3, WWOX, WWP1, WWP2, XAB2, XDH, XG, XIAP, XIRP1, XIRP2, XKR3, XKR4, XPC, XPNPEP1, XPNPEP2, XPNPEP3, XPO1, XPO4, XPO5, XPO6, XPO7, XPOT, XPR1, XRCC1, XRCC5, XRCC6, XRN2, XXYLT1, XYLB, XYLT1, XYLT2, YAP1, YARS1, YBX1, YBX2, YBX3, YDJC, YEATS2
YES1, YIF1B, YIPF1, YIPF2, YIPF4, YIPF6, YKT6, YLPM1, YME1L1, YOD1, YTHDC1, YTHDC2, YTHDF1, YTHDF2, YTHDF3, YWHAB, YWHAE, YWHAG, YWHAH, YWHAQ, YWHAZ, ZAN, ZAP70, ZAR1, ZAR1L, ZBED1, ZBED4, ZBP1, ZBTB10, ZBTB16, ZBTB17, ZBTB20, ZBTB22, ZBTB24, ZBTB26, ZBTB32, ZBTB34, ZBTB4, ZBTB41, ZBTB42, ZBTB47, ZBTB49, ZBTB7B, ZBTB8A, ZBTB8B, ZBTB8OS, ZC3H10, ZC3H11A, ZC3H12A, ZC3H12B
ZC3H13, ZC3H14, ZC3H15, ZC3H18, ZC3H3, ZC3H4, ZC3H6, ZC3HAV1, ZC3HAV1L, ZC3HC1, ZC4H2, ZCCHC2, ZCCHC24, ZCCHC4, ZCCHC8, ZDBF2, ZDHHC1, ZDHHC13, ZDHHC14, ZDHHC17, ZDHHC18, ZDHHC19, ZDHHC20, ZDHHC23, ZDHHC3, ZDHHC5, ZFAND2B, ZFAND4, ZFAND5, ZFAT, ZFC3H1, ZFHX2, ZFHX3, ZFHX4, ZFP1, ZFP14, ZFP36L1, ZFP41, ZFP57, ZFP62, ZFP64, ZFP69B, ZFPM1, ZFPM2, ZFR, ZFTA, ZFYVE1, ZFYVE16, ZFYVE19, ZFYVE21
ZFYVE26, ZFYVE27, ZG16B, ZGPAT, ZGRF1, ZHX1, ZHX3, ZIM2, ZKSCAN2, ZKSCAN4, ZKSCAN5, ZMAT3, ZMAT4, ZMIZ2, ZMPSTE24, ZMYM1, ZMYM2, ZMYM3, ZMYM4, ZMYND15, ZMYND8, ZNF101, ZNF106, ZNF114, ZNF12, ZNF121, ZNF132, ZNF133, ZNF134, ZNF14, ZNF142, ZNF143, ZNF148, ZNF16, ZNF169, ZNF180, ZNF182, ZNF185, ZNF197, ZNF2, ZNF205, ZNF207, ZNF208, ZNF215, ZNF217, ZNF221, ZNF230, ZNF234, ZNF236, ZNF25
ZNF254, ZNF264, ZNF267, ZNF268, ZNF273, ZNF274, ZNF276, ZNF28, ZNF280A, ZNF281, ZNF282, ZNF286B, ZNF292, ZNF3, ZNF30, ZNF300, ZNF318, ZNF319, ZNF320, ZNF326, ZNF329, ZNF330, ZNF333, ZNF334, ZNF33A, ZNF345, ZNF346, ZNF354B, ZNF358, ZNF382, ZNF384, ZNF385B, ZNF385C, ZNF385D, ZNF407, ZNF414, ZNF415, ZNF416, ZNF419, ZNF423, ZNF425, ZNF426, ZNF428, ZNF432, ZNF441, ZNF443, ZNF444, ZNF445, ZNF462, ZNF467
ZNF468, ZNF469, ZNF473, ZNF480, ZNF483, ZNF484, ZNF485, ZNF486, ZNF488, ZNF503, ZNF510, ZNF512, ZNF512B, ZNF513, ZNF516, ZNF518A, ZNF518B, ZNF519, ZNF521, ZNF528, ZNF529, ZNF530, ZNF532, ZNF536, ZNF541, ZNF546, ZNF559, ZNF561, ZNF569, ZNF571, ZNF575, ZNF578, ZNF592, ZNF599, ZNF605, ZNF607, ZNF608, ZNF609, ZNF610, ZNF613, ZNF614, ZNF616, ZNF618, ZNF619, ZNF624, ZNF628, ZNF638, ZNF641, ZNF646, ZNF648
ZNF649, ZNF652, ZNF654, ZNF668, ZNF671, ZNF683, ZNF684, ZNF687, ZNF691, ZNF696, ZNF699, ZNF703, ZNF705G, ZNF709, ZNF71, ZNF714, ZNF716, ZNF718, ZNF729, ZNF737, ZNF74, ZNF746, ZNF747, ZNF749, ZNF750, ZNF76, ZNF763, ZNF765, ZNF770, ZNF778, ZNF782, ZNF785, ZNF786, ZNF792, ZNF8, ZNF804A, ZNF805, ZNF808, ZNF813, ZNF816, ZNF821, ZNF831, ZNF841, ZNF853, ZNF862, ZNF865, ZNF875, ZNF878, ZNF93, ZNF98
ZNF99, ZNFX1, ZNG1B, ZNG1C, ZNG1E, ZNHIT6, ZNRD2, ZNRF1, ZNRF2, ZP3, ZPBP, ZPR1, ZRANB2, ZSCAN16, ZSCAN22, ZSCAN5A, ZSCAN5B, ZSWIM1, ZSWIM4, ZSWIM6, ZSWIM8, ZSWIM9, ZUP1, ZW10, ZWINT, ZXDA, ZYX, ZZEF1